Compound: gamma-Glutamyl-beta-aminopropiononitrile
KEGG compound C06114
Also called: gamma-Glutamyl-3-aminopropiononitrile

Properties:
Formula: C8H13N3O3
Exact mass: 199.0957
Mol weight: 199.21

Reactions:
3-Aminopropiononitrile + L-Glutamate <=> gamma-Glutamyl-beta-aminopropiononitrile + H2O (R03971, EC 2.3.2.2)

Pathways:
Cyanoamino acid metabolism (map00460)

Cross-references:
PubChem: 8376
NIKKAJI: J2.761.127C
